lipid IVA biosynthesis (E. coli)

Organism: Arabidopsis thaliana
Source: AraCyc PMN 17

Identifier: NAGLIPASYN-PWY
Pathway class: Lipid IVA Biosynthesis
References: PMID 21709257, 12000770, 20608695, 27006461

Summary:
Supporting evidence for this pathway in Arabidopsis thaliana col: This pathway is on the list of Accept-If-Predicted Pathways (AIPP) generated for the COMET project, which includes pathways that are present widely throughout the plant kingdom. The AIPP list contains pathways that are automatically accepted if they are predicted for any plant species database. However, AIPP pathways are not automatically imported into databases if they are not predicted by the Pathologic program. Summary from MetaCyc: Lipopolysaccharides (LPS) are a major component of the outer membrane of almost all Gram-negative bacteria. While they are protecting the membrane from certain kinds of chemical attacks, they also induce a strong response from animal immune systems. Lipopolysaccharides can be conceptually divided into three parts: lipid A, which anchors LPS into the membrane; the core oligosaccharide, which contributes to membrane stability; and the O-antigen, which is a polysaccharide that extends away from the cell surface. Due to the complexity of the pathway leading to lipid A biosynthesis, we have broken the pathway into several shorter segments. This pathway describes the first segment, up to the intermediate lipid IVA. In many bacterial species, such as Escherichia coli, lipid A consists of two glucosamine units decorated with four to six acyl chains and one or two phosphate groups. Four β hydroxy acyl chains, 10 to 18 carbons in length, are attached directly to the glucosamine sugars at positions N-2 and O-3 (and N'-2 and O'-3, respectively), while two additional acyl chains are often attached to the β hydroxy group of two of the four β hydroxy acyl chains. The phosphate groups are attached at position O-1, O'-4, or both. This pathway includes the steps that lie between UDP-N-acetyl-α-D-glucosamine and the immediate lipid A precursor lipid IVA (E. coli). Most of the genes encoding the enzymes involved in this pathway are highly conserved. One exception is EC 3.6.1.54, which is known to be catalyzed by three completely different types of enzymes, encoded by the EG12666 [PMID 12000770], G-55034 [PMID 20608695], and G-55035 [PMID 27006461] genes. There is some evidence that lipid A or its precursors are synthesized in plants [PMID 16935939, 21709257].

Steps:
1. UDP-N-acetyl-α-D-glucosamine + a (3R)-3-hydroxytetradecanoyl-[acp] => UDP-3-O-[(3R)-3-hydroxymyristoyl]-N-acetyl-α-D-glucosamine + a soluble [acyl-carrier protein] (EC 2.3.1.129; UDPNACETYLGLUCOSAMACYLTRANS-RXN)
   no enzyme is linked to this step in the database
2. UDP-3-O-[(3R)-3-hydroxymyristoyl]-N-acetyl-α-D-glucosamine + H2O => UDP-3-O-[(3R)-3-hydroxymyristoyl]-α-D-glucosamine + acetate (EC 3.5.1.108; UDPACYLGLCNACDEACETYL-RXN)
   no enzyme is linked to this step in the database
3. a (3R)-3-hydroxytetradecanoyl-[acp] + UDP-3-O-[(3R)-3-hydroxymyristoyl]-α-D-glucosamine => UDP-2-N,3-O-bis[(3R)-3-hydroxytetradecanoyl]-α-D-glucosamine + a soluble [acyl-carrier protein] + H+ (EC 2.3.1.191; UDPHYDROXYMYRGLUCOSAMNACETYLTRANS-RXN)
   no enzyme is linked to this step in the database
4. H2O + UDP-2-N,3-O-bis[(3R)-3-hydroxytetradecanoyl]-α-D-glucosamine => 2 H+ + lipid X (E. coli) + UMP (EC 3.6.1.54; LIPIDXSYNTHESIS-RXN)
   no enzyme is linked to this step in the database
5. lipid X (E. coli) + UDP-2-N,3-O-bis[(3R)-3-hydroxytetradecanoyl]-α-D-glucosamine => lipid A disaccharide (E. coli) + UDP + H+ (EC 2.4.1.182; LIPIDADISACCHARIDESYNTH-RXN)
   no enzyme is linked to this step in the database
6. lipid A disaccharide (E. coli) + ATP => lipid IVA (E. coli) + ADP + H+ (EC 2.7.1.130; TETRAACYLDISACC4KIN-RXN)
   enzyme: tetraacyldisaccharide 4'-kinase, encoded by AT3G20480

Genes (9): LpxK, LpxB, LpxD1, LpxD2, LpxC4, LpxC3, LpxC1, LpxC5, LpxA
